Calcimycin
Mus musculus, Comparative Toxicogenomics Database, MeSH D000001

Calcimycin results in increased expression of mRNA:
- Csrnp1, Ccl4, Ccl7, Dusp1, Dusp6, Egr2, Egr3, Fosb, Il13, Jun, Map3k8, Mt2, Nfkbid, Nfkbiz, Nr4a1, Nr4a2, Nr4a3, Plk3, Ppp1r15a, Tagap, Tnf, Zfp36 (PMID 25451590)
- Ccl2, Cxcl1, Egr1 (PMID 8764118)
- Fos, Junb (PMID 1932749)
- Hspa5 (PMID 14610226)
- Il1a (PMID 8435107)
- Ptgs2 (PMID 19782052)
- Tgfb1 (PMID 8148055)

Calcimycin results in increased phosphorylation of protein:
- Mapk1, Mapk3, Src (PMID 19782052)
- Akt1 (PMID 10679475)
- Prkaa1 (PMID 28298333)

Calcimycin results in increased expression of protein:
- Cd69, Ptprc (PMID 25410152)
- Ddit3 (PMID 11145585)
- Hspa5 (PMID 18799549)
- Ptgs2 (PMID 9013627)

Calcimycin results in increased activity of protein:
- Casp8, Casp9 (PMID 25410152)
- Kcnn4 (PMID 17699636)

Calcimycin results in decreased activity of protein:
- Ano1 (PMID 24478309)

Calcimycin affects the expression of protein:
- Fasl (PMID 25410152)

Calcimycin affects the localization of protein:
- Nfatc1 (PMID 27246103)

Calcimycin results in increased cleavage of protein:
- Sptan1 (PMID 19226370)

Calcimycin results in increased secretion of protein:
- Vegfa (PMID 9743532)

Interactions in context:
- Cyclosporine inhibits the reaction [Calcimycin results in increased phosphorylation of AKT1 protein] (PMID 10679475)
- APOE gene mutant form results in decreased susceptibility to Calcimycin (PMID 11397713)
- shikonin inhibits the reaction [Calcimycin results in increased expression of AXUD1 mRNA] (PMID 25451590)
- Calcimycin inhibits the reaction [TNF protein results in increased expression of CCL2 protein] (PMID 18799549)
- shikonin inhibits the reaction [Calcimycin results in increased expression of CCL4 mRNA] (PMID 25451590)
- shikonin inhibits the reaction [Calcimycin results in increased expression of CCL7 mRNA] (PMID 25451590)
- Cyclosporine inhibits the reaction [[Calcimycin co-treated with Tetradecanoylphorbol Acetate] results in increased expression of CSF2 protein] (PMID 1376361)
- Sirolimus inhibits the reaction [Tacrolimus inhibits the reaction [[Tetradecanoylphorbol Acetate co-treated with Calcimycin] results in increased expression of CSF2 protein]] (PMID 1376361)
- Tacrolimus inhibits the reaction [[Calcimycin co-treated with Tetradecanoylphorbol Acetate] results in increased expression of CSF2 protein] (PMID 1376361)
- [Tetradecanoylphorbol Acetate co-treated with Calcimycin] results in increased expression of CSF2 protein (PMID 1376361)
- shikonin inhibits the reaction [Calcimycin results in increased expression of DUSP1 mRNA] (PMID 25451590)
- shikonin inhibits the reaction [Calcimycin results in increased expression of DUSP6 mRNA] (PMID 25451590)
- shikonin inhibits the reaction [Calcimycin results in increased expression of EGR2 mRNA] (PMID 25451590)
- shikonin inhibits the reaction [Calcimycin results in increased expression of EGR3 mRNA] (PMID 25451590)
- 1-(5-Isoquinolinesulfonyl)-2-Methylpiperazine inhibits the reaction [Calcimycin results in increased expression of FOS mRNA] (PMID 1932749)
- shikonin inhibits the reaction [Calcimycin results in increased expression of FOS mRNA] (PMID 25451590)
- Tetradecanoylphorbol Acetate inhibits the reaction [Calcimycin results in increased expression of FOS mRNA] (PMID 1932749)
- shikonin inhibits the reaction [Calcimycin results in increased expression of FOSB mRNA] (PMID 25451590)
- shikonin inhibits the reaction [Calcimycin results in increased expression of IL13 mRNA] (PMID 25451590)
- Cyclosporine inhibits the reaction [[Calcimycin co-treated with Tetradecanoylphorbol Acetate] results in increased expression of IL3 protein] (PMID 1376361)
- Sirolimus inhibits the reaction [Tacrolimus inhibits the reaction [[Tetradecanoylphorbol Acetate co-treated with Calcimycin] results in increased expression of IL3 protein]] (PMID 1376361)
- Tacrolimus inhibits the reaction [[Calcimycin co-treated with Tetradecanoylphorbol Acetate] results in increased expression of IL3 protein] (PMID 1376361)
- [Tetradecanoylphorbol Acetate co-treated with Calcimycin] results in increased expression of IL3 protein (PMID 1376361)
- shikonin inhibits the reaction [Calcimycin results in increased expression of JUN mRNA] (PMID 25451590)
- 1-(5-Isoquinolinesulfonyl)-2-Methylpiperazine inhibits the reaction [Calcimycin analog results in increased expression of JUNB mRNA] (PMID 8764118)
- 1-(5-Isoquinolinesulfonyl)-2-Methylpiperazine inhibits the reaction [Calcimycin results in increased expression of JUNB mRNA] (PMID 1932749)
- Tetradecanoylphorbol Acetate inhibits the reaction [Calcimycin results in increased expression of JUNB mRNA] (PMID 1932749)
- shikonin inhibits the reaction [Calcimycin results in increased expression of MAP3K8 mRNA] (PMID 25451590)
- shikonin inhibits the reaction [Calcimycin results in increased expression of MT2 mRNA] (PMID 25451590)
- shikonin inhibits the reaction [Calcimycin results in increased expression of NFKBID mRNA] (PMID 25451590)
- shikonin inhibits the reaction [Calcimycin results in increased expression of NFKBIZ mRNA] (PMID 25451590)
- NOS2 protein affects the susceptibility to [Phenylephrine co-treated with Calcimycin] (PMID 11498454)
- NR4A1 mRNA promotes the reaction [Calcimycin results in increased expression of TNF mRNA] (PMID 25451590)
- shikonin inhibits the reaction [Calcimycin results in increased expression of NR4A1 mRNA] (PMID 25451590)
- shikonin inhibits the reaction [Calcimycin results in increased expression of NR4A2 mRNA] (PMID 25451590)
- shikonin inhibits the reaction [Calcimycin results in increased expression of NR4A3 mRNA] (PMID 25451590)
- shikonin inhibits the reaction [Calcimycin results in increased expression of PLK3 mRNA] (PMID 25451590)
- shikonin inhibits the reaction [Calcimycin results in increased expression of PPP1R15A mRNA] (PMID 25451590)
- shikonin inhibits the reaction [Calcimycin results in increased expression of PTGS2 mRNA] (PMID 25451590)
- PTPRC protein results in increased susceptibility to Calcimycin (PMID 25410152)
- Rosiglitazone inhibits the reaction [Calcimycin results in increased cleavage of SPTAN1 protein] (PMID 19226370)
- shikonin inhibits the reaction [Calcimycin results in increased expression of TAGAP mRNA] (PMID 25451590)
- shikonin inhibits the reaction [Calcimycin results in increased expression of TNF mRNA] (PMID 25451590)
- shikonin inhibits the reaction [Calcimycin results in increased expression of ZFP36 mRNA] (PMID 25451590)

Effects on cell and tissue processes:
- [PTPRC protein affects the susceptibility to Calcimycin] which affects apoptotic process, in T-Lymphocytes, Cell Line, Tumor (PMID 25410152)
- Calcimycin results in decreased axo-dendritic transport, in Ganglia, Spinal, Cells, Cultured (PMID 11575541)
- KN 62 inhibits the reaction [Calcimycin results in decreased axo-dendritic transport], in Ganglia, Spinal, Cells, Cultured (PMID 11575541)
- Calcimycin results in decreased carnitine transmembrane transport, in Muscle, Skeletal, Myoblasts, Cell Line (PMID 28298333)
- [Calcimycin results in decreased carnitine transmembrane transport] which results in decreased uptake of Carnitine, in Muscle, Skeletal, Myoblasts, Cell Line (PMID 28298333)
- Calcimycin affects cell death, in T-Lymphocytes, Cell Line, Tumor (PMID 25410152)
- Calcimycin results in increased cell death, in T-Lymphocytes, Cell Line, Tumor (PMID 25410152)
- Calcimycin results in increased cell death, in Embryo, Mammalian, Cerebral Cortex, Neurons, Cells, Cultured (PMID 22971837)
- VCE-003 inhibits the reaction [Calcimycin results in increased cell death], in Embryo, Mammalian, Cerebral Cortex, Neurons, Cells, Cultured (PMID 22971837)
- Calcimycin inhibits the reaction [Amiloride inhibits the reaction [Dimethyl Sulfoxide results in increased cell differentiation]], in Erythrocytes, Abnormal, Tumor Cells, Cultured (PMID 6934526)
- Calcimycin results in increased cell differentiation, in Erythrocytes, Abnormal, Tumor Cells, Cultured (PMID 7054181)
- 1-(5-Isoquinolinesulfonyl)-2-Methylpiperazine inhibits the reaction [Calcimycin results in decreased cell population proliferation], in Liver, Mast Cells, Cell Line, Transformed (PMID 1932749)
- Calcimycin results in decreased cell population proliferation, in Bone Marrow, Mast Cells (PMID 1932749)
- Calcimycin results in decreased cell population proliferation, in Liver, Mast Cells, Cell Line, Transformed (PMID 1932749)
- Calcimycin affects cellular response to stress, in Skin, Cell Line, Tumor (PMID 3093479)
- Plant Extracts inhibits the reaction [[Tetradecanoylphorbol Acetate co-treated with Calcimycin] results in increased histamine secretion by mast cell], in Mast Cells, Cell Line (PMID 24216625)
- [Tetradecanoylphorbol Acetate co-treated with Calcimycin] results in increased histamine secretion by mast cell, in Mast Cells, Cell Line (PMID 24216625)
- Calcimycin results in increased histamine secretion mediated by immunoglobulin, in Mast Cells (PMID 8844128)
- Calcimycin results in increased histamine secretion mediated by immunoglobulin, in Mast Cells, Cell Line (PMID 8931875)
- Calcitriol inhibits the reaction [Calcimycin results in increased histamine secretion mediated by immunoglobulin], in Mast Cells, Cell Line (PMID 8931875)
- Cyclosporine inhibits the reaction [Calcimycin results in increased histamine secretion mediated by immunoglobulin], in Mast Cells (PMID 8844128)
- Tacrolimus inhibits the reaction [Calcimycin results in increased histamine secretion mediated by immunoglobulin], in Mast Cells (PMID 8844128)
- APOE gene mutant form inhibits the reaction [Calcimycin results in increased negative regulation of vasoconstriction], in Aorta (PMID 11397713)
- Calcimycin results in increased negative regulation of vasoconstriction, in Aorta (PMID 11397713)
- [bisphenol A co-treated with KN 93 co-treated with Calcimycin] results in increased nitric oxide biosynthetic process, in Carotid Arteries (PMID 25103225)
- [bisphenol A co-treated with KN 93 co-treated with Losartan co-treated with Calcimycin] results in increased nitric oxide biosynthetic process, in Carotid Arteries (PMID 25103225)
- [bisphenol A co-treated with Losartan co-treated with Calcimycin] results in increased nitric oxide biosynthetic process, in Carotid Arteries (PMID 25103225)
- bisphenol A inhibits the reaction [Calcimycin results in increased nitric oxide biosynthetic process], in Carotid Arteries (PMID 25103225)
- Calcimycin results in increased nitric oxide biosynthetic process, in Carotid Arteries (PMID 25103225)
- [KN 93 co-treated with Calcimycin] results in increased nitric oxide biosynthetic process, in Carotid Arteries (PMID 25103225)
- [Losartan co-treated with Calcimycin] results in increased nitric oxide biosynthetic process, in Carotid Arteries (PMID 25103225)
- Calcimycin results in increased positive regulation of cytosolic calcium ion concentration, in Embryo, Mammalian, Fibroblasts, Cells, Cultured (PMID 27638049)
- [bisphenol A co-treated with Calcimycin] results in increased superoxide anion generation, in Carotid Arteries (PMID 25103225)
- [KN 93 co-treated with Losartan] inhibits the reaction [[bisphenol A co-treated with Calcimycin] results in increased superoxide anion generation], in Carotid Arteries (PMID 25103225)
- KN 93 inhibits the reaction [[bisphenol A co-treated with Calcimycin] results in increased superoxide anion generation], in Carotid Arteries (PMID 25103225)
- Losartan inhibits the reaction [[bisphenol A co-treated with Calcimycin] results in increased superoxide anion generation], in Carotid Arteries (PMID 25103225)
- Calcimycin inhibits the reaction [Nicotine results in increased transepithelial transport], in Trachea, Epithelium (PMID 21852683)
- Calcimycin inhibits the reaction [[Nicotine results in increased transepithelial transport] which results in increased transport of Chlorides], in Trachea, Epithelium (PMID 21852683)
- Calcimycin inhibits the reaction [[Nicotine results in increased transepithelial transport] which results in increased transport of Potassium], in Trachea, Epithelium (PMID 21852683)
